Glycolysis in Halobacterium salinarum (strain ATCC 700922 / JCM 11081 / NRC-1) (Halobacterium halobium)

Class: Carbohydrate degradation

Sub-pathway: D-glyceraldehyde 3-phosphate and glycerone phosphate from D-glucose
Step 2 of 4: Probable glucose-6-phosphate isomerase, gene pgi (VNG_1992G), UniProt Q9HNQ6, EC 5.3.1.9
  alpha-D-glucose 6-phosphate = beta-D-fructose 6-phosphate [RHEA:11816]
  Location: Cytoplasm
  Function: Catalyzes the reversible isomerization of glucose-6-phosphate to fructose-6-phosphate.
  Evidence for the pathway: by sequence model

Sub-pathway: D-glyceraldehyde 3-phosphate from glycerone phosphate
Step 1 of 1: Triosephosphate isomerase, gene tpiA (VNG_1027G), UniProt Q9HQS4, EC 5.3.1.1
  D-glyceraldehyde 3-phosphate = dihydroxyacetone phosphate [RHEA:18585]
  Location: Cytoplasm
  Function: Involved in the gluconeogenesis. Catalyzes stereospecifically the conversion of dihydroxyacetone phosphate (DHAP) to D-glyceraldehyde-3-phosphate (G3P).
  Evidence for the pathway: by sequence model

Sub-pathway: pyruvate from D-glyceraldehyde 3-phosphate
Step 1 of 5: Glyceraldehyde-3-phosphate dehydrogenase, gene gap (VNG_0095G), UniProt Q9HSS7, EC 1.2.1.59
  D-glyceraldehyde 3-phosphate + phosphate + NADP(+) = (2R)-3-phospho-glyceroyl phosphate + NADPH + H(+) [RHEA:10296]
  D-glyceraldehyde 3-phosphate + phosphate + NAD(+) = (2R)-3-phospho-glyceroyl phosphate + NADH + H(+) [RHEA:10300]
  Location: Cytoplasm
  Evidence for the pathway: by sequence model
Step 2 of 5: Phosphoglycerate kinase, gene pgk (VNG_1216G), UniProt Q9HQD1, EC 2.7.2.3
  (2R)-3-phosphoglycerate + ATP = (2R)-3-phospho-glyceroyl phosphate + ADP [RHEA:14801]
  Location: Cytoplasm
  Evidence for the pathway: by sequence model
Step 3 of 5: 2,3-bisphosphoglycerate-independent phosphoglycerate mutase, gene gpmI (VNG_1887G), UniProt Q9HNY7, EC 5.4.2.12
  (2R)-2-phosphoglycerate = (2R)-3-phosphoglycerate [RHEA:15901]
  Cofactors: Mn(2+)
  Function: Catalyzes the interconversion of 2-phosphoglycerate and 3-phosphoglycerate.
  Evidence for the pathway: by sequence model
Step 4 of 5: Enolase, gene eno (VNG_1142G), UniProt Q9HQI9, EC 4.2.1.11
  (2R)-2-phosphoglycerate = phosphoenolpyruvate + H2O [RHEA:10164]
  Cofactors: Mg(2+)
  Location: Cytoplasm. Secreted. Cell surface
  Evidence for the pathway: by sequence model
